Transport systems of one family in the Transporter Classification Database (Recognized transporters of unknown biochemical mechanism).

The 7-amino cholesterol resistance protein, Rta1pFungiRta1p of Saccharomyces cerevisiae (YGR213c; NP_011729)
  Substrates: 7-aminocholesterol
  Protein: RTA1 (P53047) - Protein RTA1 - Saccharomyces cerevisiae (strain ATCC 204508 / S288c) (Baker's yeast) - 7 TMS
  PMIDs: 8660468, 9290212, 9169869, 16847258

The suppressor of sphingoid long chain base (LCB) sensitivity of an LCB-lyase mutation; putative flippase that exports LCBs across the cytoplasmic membrane, Rsb1pFungiRsb1p of Saccharomyces cerevisiae (YOR049c; NP_014692)
  Substrates: base
  Protein: RSB1 (Q08417) - Sphingoid long-chain base transporter RSB1 - Saccharomyces cerevisiae (strain ATCC 204508 / S288c) (Baker's yeast) - 7 TMS - Cell membrane / Multi-pass membrane protein
  PMIDs: 9169874, 12034738, 15342785, 16407254, 16847258

Plasma membrane inducible protoporphyrin uptake porter, Pug1 (may also catalyze heme efflux (Protchenko et al., 2008)).
  Example: Pug1 of Saccharomyces cerevisiae (P40100) [Yeast]
  Substrates: ferroheme b, protoporphyrin
  Protein: PUG1 (P40100) - Protoporphyrin uptake protein 1 - Saccharomyces cerevisiae (strain ATCC 204508 / S288c) (Baker's yeast) - 7 TMS - Cell membrane / Multi-pass membrane protein
  PMIDs: 9169868, 12524434, 18326586, 19756047

Potential phospholipid-translocating ATPase,Rta2, of 453 aas and 7 TMSs (Zhang et al. 2015).
  Example: Rta2 of Candida albicans (Yeast)
  Substrates: phospholipid
  Protein: RTA2 (Q59Q40) - Potential phospholipid-translocating ATPase - Candida albicans (strain SC5314 / ATCC MYA-2876) (Yeast) - 7 TMS

This is The Lipid-translocating Exporter (LTE) Family (TC 9.A.26).